Reaction: UDP-N-acetylmuramoyl-L-alanyl-D-glutamate:(L)-meso-2,6-diaminoheptanedioate gamma-ligase (ADP-forming)
KEGG reaction R02788
Also called: UDP-N-acetylmuramoyl-L-alanyl-D-glutamate:meso-2,6-diaminoheptanedioate ligase (ADP-forming)

Equation
ATP + UDP-N-acetylmuramoyl-L-alanyl-D-glutamate + meso-2,6-Diaminoheptanedioate <=> ADP + Orthophosphate + UDP-N-acetylmuramoyl-L-alanyl-gamma-D-glutamyl-meso-2,6-diaminopimelate

Compounds
* ATP (C00002, C10H16N5O13P3)
* ADP (C00008, C10H15N5O10P2)
* Orthophosphate (C00009, H3PO4)
* meso-2,6-Diaminoheptanedioate (C00680, C7H14N2O4)
* UDP-N-acetylmuramoyl-L-alanyl-D-glutamate (C00692, C28H43N5O23P2)
* UDP-N-acetylmuramoyl-L-alanyl-gamma-D-glutamyl-meso-2,6-diaminopimelate (C04877, C35H55N7O26P2)

Substrate-product pairs
* ATP / ADP (RC00002)
* meso-2,6-Diaminoheptanedioate / UDP-N-acetylmuramoyl-L-alanyl-gamma-D-glutamyl-meso-2,6-diaminopimelate (RC00064)
* UDP-N-acetylmuramoyl-L-alanyl-D-glutamate / UDP-N-acetylmuramoyl-L-alanyl-gamma-D-glutamyl-meso-2,6-diaminopimelate (RC00090)

Pathways
* Lysine biosynthesis (map00300)
* Peptidoglycan biosynthesis (map00550)
* Metabolic pathways (map01100)

Enzymes
* UDP-N-acetylmuramoyl-L-alanyl-D-glutamate---2,6-diaminopimelate ligase (EC 6.3.2.13)

Orthologs
* UDP-N-acetylmuramoyl-L-alanyl-D-glutamate--2,6-diaminopimelate ligase (murE, K01928): E. coli murE
* MurE/MurF fusion protein (murEF, K15792)

Cross-references
* RHEA: 23679
